# kurtoxin
Type: peptide

Targets:
- Cav2.1 [Cacna1a] (gating inhibitor, antagonist; pEC50 7.8; rat; PMID 11896142)
- Cav2.2 [Cacna1b] (gating inhibitor, antagonist; pEC50 6.3; rat; PMID 11896142)
- Cav3.1 [Cacna1g] (gating inhibitor, antagonist, non-selective; pIC50 7.3-7.8; rat; PMID 11896142, 10196582)
- Cav3.2 [Cacna1h] (gating inhibitor, antagonist, non-selective; pIC50 7.3-7.6; rat; PMID 11896142, 10196582)